biotin-[acetyl-CoA carboxylase] synthetase (Bifunctional protein BirA, birA, UniProt P06709)

Organism: Escherichia coli K-12
EC: 6.3.4.15

Reactions catalysed
Adenosine triphosphate + Biotin + Biotin-Carboxyl Carrying Protein => Hydrogen Ion + Adenosine monophosphate + Pyrophosphate + Biotinylated [BCCP monomer]

Function
Involved in biotin-[acetyl-CoA-carboxylase] ligase activity. BirA acts both as a biotin-operon repressor and as the enzyme that synthesizes the corepressor, acetyl-CoA:carbon-dioxide ligase. This protein also activates biotin to form biotinyl-5'- adenylate and transfers the biotin moiety to biotin-accepting proteins.